Acinar cell proliferation
Key event 1724, AOP-Wiki

Level of organisation: Cellular
Upstream events: Increased exocrine secretion from pancreatic acinar cells
Downstream events: Pancreatic acinar cell tumors
Taxa (evidence): Homo sapiens (moderate), Macaca fascicularis (moderate), Rattus norvegicus (high), Mus musculus (high)
Life stages: All life stages (high)

Part of:
- Trypsin inhibition leading to pancreatic acinar cell tumors (AOP 316, as key event)

How it works:
The major function of pancreatic exocrine secretion is secretion of digestive enzymes, fluid, and bicarbonate in response to food intake. Zymogen granules located at the apical site of pancreatic acinar cells contain the precursors of multiple digestive enzymes, such as trypsinogen, chymotrypsinogen, proesterase, procarboxypeptidase A and B, as well as pancreatic lipase and amylase α. These precursors are secreted into the small intestine, where trypsinogen is converted to trypsin by enteropeptidase, and the newly generated trypsin activates more trypsinogen molecules and other proenzymes [Berg JM et al, 2002].
Pancreatic exocrine secretion is regulated mainly by CCK released from CCK-producing I cells located within the mucosa of the small intestine. CCK stimulates exocrine secretion either directly via CCK receptors expressed on acinar cells or indirectly by the vagovagal reflex via CCK receptors. There are species differences in these CCK regulatory mechanisms [Singer MV and Niebergall-Roth E, 2009; Chandra R and Liddle RA, 2009].
There are two types of CCK receptors: CCK1 (CCK-A) and CCK2 (CCK-B or gastrin) receptors. The CCK1 receptor exhibits high affinity to all CCK isoforms, whereas the CCK2 receptor exhibits affinity to both CCK and gastrin, in which the last five amino acid sequences at the C-terminus end are identical [Dufresne M et al, 2006; Rehfeld JF, 2017].
In rats, pancreatic acinar cells express mainly CCK1 receptors, and blood CCK directly stimulates exocrine secretion and acinar cell proliferation [Dufresne M et al, 2006]. Moreover, the vagal afferent nerves also stimulate pancreatic exocrine secretion; CCK stimulates CCK1 receptors expressed on the vagal afferent nerve fibers of the vago–vagal reflex loop, and the acetylcholine generated acts on M3 muscarinic cholinergic receptors to promote pancreatic exocrine secretion [Bourassa J et al, 1999; Adler G, 1997; Ji B et al, 2001; Li Y et al, 1997; Owyang C, 1996]. Moreover, when the gastric wall is distended with ingested food, the vagus nerve is stimulated to promote pancreatic exocrine secretion [Dufresne M et al, 2006].
In humans, the density of CCK receptors expressed on acinar cells is lower than that in rodents, whereas CCK2 receptors are dominantly expressed. Therefore, the responses of acinar cells to CCK seem to be weaker compared with rodents, and pancreatic exocrine secretion in humans is regulated mainly by vagal afferent nerves expressing CCK1 receptors [Wang BJ and Cui ZJ, 2007; Owyang C, 1996; Pandiri AR, 2014].

How it is measured or detected:
Ex vivo procedure for measuring secretion from pancreatic acini is reported [Geron E, 2014], where ex vivo culture of pancreatic acini isolated from mice is used for amylase secretion assay as a global measure and direct imaging of pancreatic secretion with subcellular resolution.
The release of amylase was measured in dispersed acini from human pancreas [Miyasaka K et al, 2002].
Pancreatic exocrine secretion was measured in rats with chronic pancreatitis and pancreatic and biliary fistulas [Green GM and Miyasaka K, 1983]. Pancreatic juice was collected from the jejunum and the amounts of protein and pancreatic enzymes were measured.
Pancreatic enzyme activities in pancreatic outlet were measured after CCA injection [Folsch UR et al, 1978]. After repeated subcutaneous injections of CCK in rats, pancreatic enzymes were collected by perfusing duodenum. trypsin in the perfusate was activated with enterokinase and its activity was measured photometrically using benzoyl arginine as substrate. Amylase activity in the perfusate was measured using Zulkovsky starch as substrate. The concentration of protein per weight of DNA, the total level of pancreatic DNA, and the pancreatic levels of amylase and trypsin were also measured in rats after repeated CCK administration.
In the rats fed the TI camostat, pancreatic weight and protein, DNA, and enzyme contents and trypsinogen, chymotrypsinogen, and amylase levels in the pancreatic homogenates prepared 24 hours after the last administration were measured [Goke B et al, 1986]. Levels of trypsinogen and chymotrypsinogen were measured as trypsin and chymotrypsin after activation.

Taxonomic applicability:
CCK1 and CCK2 receptors are expressed in various organs and tissues including the digestive and nervous systems, and there are species differences in the expression localization and levels of these receptors.
In rats, it has been reported that pancreatic acinar cells express mainly CCK1 receptors but not CCK2 receptors [Bourassa J et al, 1999]. CCK1 receptors are also expressed in vagal afferent nerve fibers of the gastroduodenal tract; stimulation of the vagus nerve via CCK1 receptors as well as via physical stimulation of stomach wall distention by ingested food also promotes pancreatic exocrine secretion [Dufresne M et al, 2006].
Meanwhile, in humans, CCK2 receptors are dominantly expressed in pancreatic acinar cells, with low expression of CCK1 receptors [Nishimori I et al, 1999]. Ji reported the following using human pancreatic acini: 1) the mRNA level of the CCK2 receptor is higher than that of the CCK1 receptor, 2) an in situ hybridization experiment showed no expression of either receptor type, and 3) human pancreatic cells did not show any response to the CCK1 receptor agonist CCK8 or the CCK2 receptor agonist gastrin in vitro [Ji B et al, 2001]. Therefore, human pancreatic acinar cells respond to CCK more weakly compared with rodents, because the CCK receptor subtypes expressed in the pancreas are different between humans and rodents, and CCK receptor expression levels are lower in humans than rodents.
In addition, exocrine secretion from the human pancreas is regulated mainly by innervation of vagal afferent nerves via CCK1 receptors and less so by direct stimulation of acinar cells via CCK receptors [Wang BJ and Cui ZJ, 2007; Owyang C, 1996; Pandiri AR, 2014]. Although the distribution of CCK receptors is different between humans and rodents, the structures of CCK1 receptors are highly conserved among mammalian species, with 98% homology between rats and mice, 90% between rats and humans, 98% between cynomolgus monkeys and humans, and 89% between dogs and humans [Wang BJ and Cui ZJ, 2007].
Multiple molecular forms of CCKs, including CCK-83, -58, -39, -33, -22, -8 among others, have been identified; all of these isoforms have a highly conserved region of 5 amino acid sequences at the C-terminal, and all are ligands for CCK1 receptors [Wank SA, 1995].

References:
1. Adler G: Regulation of human pancreatic secretion. Digestion 58 Suppl 1:39-41,1997
2. Berg JM, Tymoczko JL, Stryer L: Many enzymes are activated by specific proteolytic cleavage. Biochemistry. 5th edition. New York: W H Freeman, Section 10.5,2002
3. Bourassa J, Laine J, Kruse ML, Gagnon MC, Calvo E, Morisset J: Ontogeny and species differences in the pancreatic expression and localization of the CCK(A) receptors. Biochem Biophys Res Commun 260:820-828,1999
4. Chandra R, Liddle RA: Neural and hormonal regulation of pancreatic secretion. Curr Opin Gastroenterol 25:441-446,2009
5. Dufresne M, Seva C, Fourmy D: Cholecystokinin and gastrin receptors. Physiol Rev 86:805-847,2006
6. Folsch UR, Winckler K, Wormsley KG: Influence of repeated administration of cholecystokinin and secretin on the pancreas of the rat. Scand J Gastroenterol 13:663-671,1978
7. Geron E, Schejter ED, Shilo BZ: Assessing the secretory capacity of pancreatic acinar cells. J Vis Exp,2014
8. Goke B, Printz H, Koop I, Rausch U, Richter G, Arnold R, Adler G: Endogenous CCK release and pancreatic growth in rats after feeding a proteinase inhibitor (camostate). Pancreas 1:509-515,1986
9. Green GM, Miyasaka K: Rat pancreatic response to intestinal infusion of intact and hydrolyzed protein. Am J Physiol 245:G394-8,1983
10. Ji B, Bi Y, Simeone D, Mortensen RM, Logsdon CD: Human pancreatic acinar cells lack functional responses to cholecystokinin and gastrin. Gastroenterology 121:1380-1390,2001
11. Li Y, Hao Y, Owyang C: High-affinity CCK-A receptors on the vagus nerve mediate CCK-stimulated pancreatic secretion in rats. Am J Physiol 273:G679-85,1997
12. Miyasaka K, Shinozaki H, Jimi A, Funakoshi A: Amylase secretion from dispersed human pancreatic acini: neither cholecystokinin A nor cholecystokinin B receptors mediate amylase secretion in vitro. Pancreas 25:161-165,2002
13. Nishimori I, Kamakura M, Fujikawa-Adachi K, Nojima M, Onishi S, Hollingsworth MA, Harris A: Cholecystokinin A and B receptor mRNA expression in human pancreas. Pancreas 19:109-113,1999
14. Owyang C: Physiological mechanisms of cholecystokinin action on pancreatic secretion. Am J Physiol 271:G1-7,1996
15. Pandiri AR: Overview of exocrine pancreatic pathobiology. Toxicol Pathol 42:207-216,2014
16. Rehfeld JF: Cholecystokinin-from local gut hormone to ubiquitous messenger. Front Endocrinol (Lausanne) 8:47,2017
17. Singer MV, Niebergall-Roth E: Secretion from acinar cells of the exocrine pancreas: role of enteropancreatic reflexes and cholecystokinin. Cell Biol Int 33:1-9,2009
18. Wang BJ, Cui ZJ: How does cholecystokinin stimulate exocrine pancreatic secretion? From birds, rodents, to humans. Am J Physiol Regul Integr Comp Physiol 292:R666-78,2007
19. Wank SA: Cholecystokinin receptors. Am J Physiol 269:G628-646,1995